GMP biosynthesis in Malacoplasma penetrans (strain HF-2) (Mycoplasma penetrans)

Class: Purine metabolism

Sub-pathway: GMP from XMP (L-Gln route)
Step 1 of 1: GMP synthase [glutamine-hydrolyzing], gene guaA (MYPE1220), UniProt Q8EWS9, EC 6.3.5.2
  XMP + L-glutamine + ATP + H2O = GMP + L-glutamate + AMP + diphosphate + 2 H(+) [RHEA:11680]
  Function: Catalyzes the synthesis of GMP from XMP.
  Evidence for the pathway: by sequence model
